Olfr798 (MGI:MGI:3030632)
Organism: Mus musculus
Type: Gene Ontology causal activity model

Annotated activities:
- Or6c66 acts causally upstream of or within G protein-coupled receptor signaling pathway [PMID 14611657]
- Or6c66 acts causally upstream of or within sensory perception of smell [PMID 14611657]
- Or6c66 has olfactory receptor activity [PMID 14611657]
Other statements:
- Or6c66 (located in membrane) [PMID 14611657]